Classic Pelizaeus-Merzbacher Disease
Organism: Homo sapiens
Source: DisGeNet, disease

Members (2):
1. LMNB1, PLP1